Esr2 (MGI:MGI:109392)
Organism: Mus musculus
Type: Gene Ontology causal activity model

Annotated activities:
- Esr2 has DNA binding [PMID 9058381]
- Esr2 acts causally upstream of or within hormone-mediated apoptotic signaling pathway (occurs in epithelial cell; occurs in prostate epithelium) [PMID 15187231]
- Esr2 acts causally upstream of or within estrogen receptor signaling pathway (occurs in ventral prostate gland; occurs in epithelial cell) [PMID 12370428]
- Esr2 acts causally upstream of or within estrogen receptor signaling pathway (occurs in epithelial cell; occurs in prostate epithelium) [PMID 12370428]
- Esr2 acts causally upstream of or within prostate gland epithelium morphogenesis [PMID 12370428]
- Esr2 acts causally upstream of or within epithelial cell maturation involved in prostate gland development (occurs in prostate epithelium; results in maturation of epithelial cell) [PMID 15187231]
- Esr2 acts causally upstream of or within uterus development (results in development of uterus) [PMID 10976058]
- Esr2 acts causally upstream of or within brain development (results in development of cerebral cortex) [PMID 12515851]
- Esr2 acts causally upstream of or within negative regulation of cell population proliferation [PMID 18464259]
- Esr2 acts causally upstream of or within regulation of cell population proliferation (occurs in intestine mucosa) [PMID 9697695]
- Esr2 acts causally upstream of or within negative regulation of androgen receptor signaling pathway [PMID 12370428]
- Esr2 acts causally upstream of or within neuron migration (occurs in cerebral cortex; results in movement of CNS neuron (sensu Vertebrata)) [PMID 12515851]
- Esr2 acts causally upstream of or within regulation of cell population proliferation (occurs in prostate gland) [PMID 9697695]
- Esr2 acts causally upstream of or within negative regulation of epithelial cell proliferation (occurs in prostate epithelium) [PMID 12370428, PMID 15187231]
- Esr2 acts causally upstream of or within ovarian follicle development (results in development of ovary follicle) [PMID 9861029]
- Esr2 acts causally upstream of or within ovarian follicle development (results in development of corpus luteum) [PMID 10976058]
- Esr2 acts causally upstream of or within regulation of cell population proliferation (occurs in skin) [PMID 9697695]
- Esr2 acts causally upstream of or within negative regulation of epithelial cell proliferation (occurs in ventral prostate gland) [PMID 12370428]
- Esr2 acts causally upstream of or within vagina development (results in development of vagina) [PMID 10976058]
- Esr2 has protein binding; input Rbm39 [PMID 11704680]
Other statements:
- Esr2 (located in cytoplasm (part of amygdala)) [PMID 14552897]
- Esr2 (located in mitochondrion) [GO_REF:0000008]
- Esr2 (located in nucleus (part of amygdala)) [PMID 14502087]
- Esr2 (located in nucleus (part of granulosa cell; part of ovary follicle)) [PMID 12801993]